Relations of Homo sapiens VPS18 in Comparative Toxicogenomics Database, through Pathway Commons
Pathway Commons computed the links between genes from records about chemicals. Many just mean that two genes share a chemical or a treatment in the cited papers.

VPS18 is affected by 17beta-estradiol [PMID 22574217]; 2,2',4,4'-Tetrabromodiphenyl ether [PMID 31675489]; 2,4,6-tribromophenol [PMID 31675489]; 2,4-dibromophenyl 2,4,6-tribromophenyl ether [PMID 31675489]; 3,3',5,5'-tetrabromobisphenol A [PMID 31675489]; 4,4'-sulfonyldiphenol [PMID 31601247, 34186270]; CGP 52608 [PMID 28238834]; FR900359 [PMID 37730182]; Lactic Acid [PMID 30851411]; N(alpha)-methyl-L-tryptophan [PMID 31054353]; aflatoxin B1 [PMID 27153756]; all-trans-retinoic acid [PMID 33167477]; aristolochic acid A [PMID 33212167]; benzo[a]pyrene [PMID 27901495]; bisphenol A [PMID 31675489, 33376534, 34186270]; bisphenol F [PMID 34186270]; caffeine [PMID 35688186]; copper(II) sulfate [PMID 19549813]; decabromodiphenyl ether [PMID 31675489]; diazinon [PMID 22964155]; doxorubicin [PMID 29803840]; fulvestrant [PMID 31601247]; iron dichloride [PMID 35984750]; ivermectin [PMID 32959892]; leflunomide [PMID 28988120].
VPS18 is affected by paracetamol [PMID 22230336]; silicon dioxide [PMID 25895662]; sodium arsenite [PMID 20816728, 29361514, 34032870]; temozolomide [PMID 31758290].
VPS18 is in a complex with RORA.